Type: peptide

Targets:
- CRF1 receptor [CRHR1] (agonist, full agonist; pKd 7.8-9.4; human; PMID 11123370, 7477349)
- CRF2 receptor [CRHR2] (agonist, full agonist; pKd 7.3-8.9; human; PMID 11123370)
- CRF2 receptor [Crhr2] (agonist, full agonist; pKd 8.5; mouse; PMID 7477349)

Ligand: urotensin 1 (fish)